One lipid class (a kind of Ganglioside), from SwissLipids.
SMILES: O([C@@H]1[C@H]([C@H](O[C@@H]2[C@H](O[C@@H](OC[C@@H]([C@@H](*)O)NC(=O)*)[C@@H]([C@H]2O)O)CO)O[C@@H]([C@@H]1O)CO)O)[C@]3(O[C@]([C@@H]([C@H](C3)O)NC(C)=O)([C@@H]([C@H](O[C@]4(O[C@]([C@@H]([C@H](C4)O)NC(C)=O)([C@@H]([C@@H](CO)O[C@]5(O[C@]([C@@H]([C@H](C5)O)NC(C)=O)([C@@H]([C@@H](CO)O)O)[H])C(=O)[O-])O)[H])C(=O)[O-])CO)O)[H])C([O-])=O

Name of this entry: Ganglioside GT3.